1-(9Z-octadecenoyl)-sn-glycero-3-phospho-L-serine + octadecanoyl-CoA = 1-(9Z-octadecenoyl)-2-octadecanoyl-sn-glycero-3-phospho-L-serine + CoA
Rhea reaction RHEA:37403

Left side:
- 1-(9Z-octadecenoyl)-sn-glycero-3-phospho-L-serine [1-oleoyl-sn-glycero-3-phosphoserine(1−)]: CHEBI:74617; formula C24H45NO9P, charge -1; SMILES CCCCCCCC/C=C\CCCCCCCC(=O)OC[C@@H](O)COP(=O)([O-])OC[C@H]([NH3+])C(=O)[O-]
- octadecanoyl-CoA [stearoyl-CoA(4−)]: CHEBI:57394; formula C39H66N7O17P3S, charge -4; SMILES CCCCCCCCCCCCCCCCCC(=O)SCCNC(=O)CCNC(=O)[C@H](O)C(C)(C)COP(=O)([O-])OP(=O)([O-])OC[C@H]1O[C@@H](n2cnc3c(N)ncnc32)[C@H](O)[C@@H]1OP(=O)([O-])[O-]
Right side:
- 1-(9Z-octadecenoyl)-2-octadecanoyl-sn-glycero-3-phospho-L-serine [1-oleoyl-2-stearoyl-sn-glycero-3-phospho-L-serine(1−)]: CHEBI:74902; formula C42H79NO10P, charge -1; SMILES CCCCCCCC/C=C\CCCCCCCC(=O)OC[C@H](COP(=O)([O-])OC[C@H]([NH3+])C(=O)[O-])OC(=O)CCCCCCCCCCCCCCCCC
- CoA [coenzyme A(4−)]: CHEBI:57287; formula C21H32N7O16P3S, charge -4; SMILES CC(C)(COP(=O)([O-])OP(=O)([O-])OC[C@H]1O[C@@H](n2cnc3c(N)ncnc32)[C@H](O)[C@@H]1OP(=O)([O-])[O-])[C@@H](O)C(=O)NCCC(=O)NCCS
Reaction SMILES (left to right): CCCCCCCC/C=C\CCCCCCCC(=O)OC[C@@H](O)COP(=O)([O-])OC[C@H]([NH3+])C(=O)[O-].CCCCCCCCCCCCCCCCCC(=O)SCCNC(=O)CCNC(=O)[C@H](O)C(C)(C)COP(=O)([O-])OP(=O)([O-])OC[C@H]1O[C@@H](N2C=NC3=C2N=CN=C3N)[C@H](O)[C@@H]1OP(=O)([O-])[O-]>>CCCCCCCC/C=C\CCCCCCCC(=O)OC[C@H](COP(=O)([O-])OC[C@H]([NH3+])C(=O)[O-])OC(=O)CCCCCCCCCCCCCCCCC.CC(C)(COP(=O)([O-])OP(=O)([O-])OC[C@H]1O[C@@H](N2C=NC3=C2N=CN=C3N)[C@H](O)[C@@H]1OP(=O)([O-])[O-])[C@@H](O)C(=O)NCCC(=O)NCCS
Status: approved, chemically balanced.
Gene Ontology function: GO:0106263 1-acylglycerophosphoserine O-acyltransferase activity
Specific form of: a 1-acyl-sn-glycero-3-phospho-L-serine + an acyl-CoA = a 1,2-diacyl-sn-glycero-3-phospho-L-serine + CoA (RHEA:33191)

Enzymes curated in Swiss-Prot (4 proteins, 2 organisms):
- Homo sapiens (Human): MBOAT1, Membrane-bound glycerophospholipid O-acyltransferase 1 (Q6ZNC8; physiological direction left-to-right; experimental; PMID:18772128); LPGAT1, Acyl-CoA:lysophosphatidylglycerol acyltransferase 1 (Q92604; experimental; PMID:36049524)
- Mus musculus (Mouse): Mboat1, Membrane-bound glycerophospholipid O-acyltransferase 1 (Q8BH98; physiological direction left-to-right; by similarity); Lpgat1, Acyl-CoA:lysophosphatidylglycerol acyltransferase 1 (Q91YX5; by similarity)

Literature: PMID:18772128, PMID:36049524
